Curated chemical-gene interactions, Comparative Toxicogenomics Database (part 2 of 4)
Organism: Homo sapiens

- the compound inhibits the reaction [ethinyl estradiol-desogestrel combination results in increased expression of CRP protein] (PMID 17105841)
- the compound inhibits the reaction [Lipopolysaccharides results in increased expression of CRP protein] (PMID 15824212)
- the compound affects the reaction [F2 affects the localization of CTTN protein] (PMID 14630613)
- geranylgeranyl pyrophosphate inhibits the reaction [the compound inhibits the reaction [TNF results in increased expression of CXCL8 mRNA]] (PMID 16511915)
- Mevalonic Acid inhibits the reaction [the compound inhibits the reaction [TNF results in increased expression of CXCL8 mRNA]] (PMID 12117737, 16511915)
- Mevalonic Acid inhibits the reaction [the compound results in decreased expression of CXCL8 mRNA] (PMID 12117737)
- the compound inhibits the reaction [TNF results in increased expression of CXCL8 mRNA] (PMID 12117737, 16511915)
- the compound inhibits the reaction [TNF results in increased secretion of CXCL8 protein] (PMID 16511915)
- the compound promotes the reaction [Lipopolysaccharides results in increased secretion of CXCL8 protein] (PMID 16387846)
- the compound results in decreased expression of and results in decreased secretion of CXCL8 protein (PMID 12117737)
- CYBA gene SNP affects the susceptibility to the compound (PMID 15936011)
- the compound inhibits the reaction [1-Methyl-4-phenylpyridinium results in increased expression of CYBB protein] (PMID 30513525)
- the compound affects the reaction [CYP2C9 polymorphism affects the susceptibility to Warfarin] (PMID 22594507)
- CYP2D6 polymorphism affects the susceptibility to the compound (PMID 11753271)
- CYP3A4 polymorphism affects the susceptibility to the compound (PMID 15650881, 19802823)
- CYP3A4 protein affects the metabolism of the compound (PMID 16011971)
- CYP3A4 protein results in increased metabolism of the compound (PMID 24927617)
- [the compound co-treated with NR1I2 protein] results in increased expression of CYP3A4 mRNA (PMID 24204015)
- [the compound results in increased activity of NR1I2 protein] which results in increased expression of CYP3A4 mRNA (PMID 17041008)
- telaprevir inhibits the reaction [CYP3A4 protein results in increased metabolism of the compound] (PMID 24927617)
- CYP3A5 polymorphism affects the susceptibility to the compound (PMID 17192506)
- CYP3A51P gene polymorphism affects the susceptibility to the compound (PMID 20519697)
- the compound inhibits the reaction [osteum results in decreased expression of CYP7A1 mRNA] (PMID 33596472)
- DHCR7 mutant form affects the susceptibility to the compound (PMID 19365639)
- Hydroxychloroquine affects the reaction [the compound affects the expression of DHCR7 mRNA] (PMID 28975700)
- the compound promotes the reaction [DHCR7 results in increased chemical synthesis of Cholesterol] (PMID 15896653)
- EAF2 SNP results in decreased susceptibility to the compound (PMID 21483694)
- Mevalonic Acid inhibits the reaction [the compound results in decreased expression of EDN1 mRNA] (PMID 18390205)
- Mevalonic Acid inhibits the reaction [the compound results in decreased expression of EDN1 protein] (PMID 18390205)
- the compound results in increased expression of and results in increased secretion of EDN1 protein (PMID 20369390)
- the compound inhibits the reaction [F2 protein results in decreased expression of ENTPD1 protein] (PMID 12067895)
- [Hexachlorocyclohexane co-treated with Aldrin co-treated with Dieldrin co-treated with Endrin co-treated with Dichlorodiphenyl Dichloroethylene co-treated with Dichlorodiphenyldichloroethane co-treated with DDT co-treated with the compound] results in increased expression of EPHA3 mRNA (PMID 28263720)
- [Hexachlorocyclohexane co-treated with Aldrin co-treated with Dieldrin co-treated with Endrin co-treated with Dichlorodiphenyl Dichloroethylene co-treated with Dichlorodiphenyldichloroethane co-treated with DDT co-treated with the compound] results in increased expression of EPHA8 mRNA (PMID 28263720)
- Cycloheximide inhibits the reaction [the compound results in decreased activity of F2 protein] (PMID 14630613)
- F3 polymorphism affects the susceptibility to the compound (PMID 19027114)
- geranylgeraniol inhibits the reaction [the compound results in decreased expression of F3] (PMID 12753293)
- geranylgeranyl pyrophosphate inhibits the reaction [the compound results in decreased expression of F3 mRNA] (PMID 18031796)
- Mevalonic Acid inhibits the reaction [the compound results in decreased expression of F3] (PMID 12753293)
- the compound inhibits the reaction [Lipopolysaccharides results in increased expression of F3 protein] (PMID 15824212)
- Resveratrol inhibits the reaction [the compound results in increased expression of FDFT1 mRNA] (PMID 23386644)
- Resveratrol inhibits the reaction [the compound results in increased expression of FDPS mRNA] (PMID 23386644)
- farnesyl pyrophosphate inhibits the reaction [the compound results in decreased expression of FOS mRNA] (PMID 16005304)
- 2-(4-morpholinyl)-8-phenyl-4H-1-benzopyran-4-one inhibits the reaction [the compound results in decreased localization of FOXO1 protein] (PMID 12438947)
- [the compound co-treated with NR1I2 protein] results in increased expression of G6PC1 mRNA (PMID 24204015)
- [Hexachlorocyclohexane co-treated with Aldrin co-treated with Dieldrin co-treated with Endrin co-treated with Dichlorodiphenyl Dichloroethylene co-treated with Dichlorodiphenyldichloroethane co-treated with DDT co-treated with the compound] results in decreased expression of GFRA1 mRNA (PMID 28263720)
- the compound inhibits the reaction [Coal Ash results in increased expression of GLB1 protein] (PMID 26773838)
- the compound inhibits the reaction [GSTP1 protein results in increased metabolism of 1-chloro-2,4-dinitrobenzene-glutathione conjugate] (PMID 23769903)
- HIF1A mutant form inhibits the reaction [the compound results in increased expression of VEGFA mRNA] (PMID 18356691)
- Mevalonic Acid inhibits the reaction [the compound inhibits the reaction [IFNG results in increased expression of HLA-DRA protein]] (PMID 11219190)
- the compound inhibits the reaction [IFNG results in increased expression of HLA-DRA mRNA] (PMID 11219190)
- the compound inhibits the reaction [IFNG results in increased expression of HLA-DRA protein] (PMID 11219190)
- necrostatin-1 inhibits the reaction [[the compound co-treated with Metformin] results in increased secretion of HMGB1 protein] (PMID 25412314)
- [the compound co-treated with Metformin] results in increased secretion of HMGB1 protein (PMID 25412314)
- HMGCR exon alternative form results in decreased susceptibility to the compound (PMID 18559695)
- [HMGCR intron polymorphism affects the expression of HMGCR exon alternative form] which results in decreased susceptibility to the compound (PMID 18559695, 18559695)
- HMGCR intron polymorphism affects the susceptibility to the compound (PMID 17870053)
- HMGCR polymorphism affects the susceptibility to the compound (PMID 18332269, 20413733)
- MVK gene mutant form promotes the reaction [the compound results in decreased activity of HMGCR protein] (PMID 12477733)
- [MVK gene mutant form results in increased activity of HMGCR protein] which results in increased susceptibility to the compound (PMID 12477733)
- Resveratrol inhibits the reaction [the compound results in increased expression of HMGCR mRNA] (PMID 23386644)
- Resveratrol inhibits the reaction [the compound results in increased expression of HMGCR protein] (PMID 23386644)
- Resveratrol promotes the reaction [the compound results in decreased activity of HMGCR protein] (PMID 23386644, 24524197)
- the compound affects the reaction [Hydroxychloroquine affects the expression of HMGCR mRNA] (PMID 28975700)
- [the compound co-treated with Ezetimibe] results in increased expression of HMGCR mRNA (PMID 17980884)
- the compound inhibits the reaction [osteum results in increased expression of HMGCR mRNA] (PMID 33596472)
- the compound results in increased expression of and results in increased activity of HMGCR protein (PMID 9512650)
- 2-(2-amino-3-methoxyphenyl)-4H-1-benzopyran-4-one inhibits the reaction [the compound results in increased expression of HMOX1 mRNA] (PMID 20594940)
- 2-(4-morpholinyl)-8-phenyl-4H-1-benzopyran-4-one inhibits the reaction [the compound results in increased expression of HMOX1 mRNA] (PMID 20594940)
- 2-(4-morpholinyl)-8-phenyl-4H-1-benzopyran-4-one inhibits the reaction [the compound results in increased stability of HMOX1 mRNA] (PMID 20594940)
- MAPK1 promotes the reaction [the compound results in increased expression of HMOX1 mRNA] (PMID 30513525)
- SB 203580 inhibits the reaction [the compound results in increased expression of HMOX1 mRNA] (PMID 20594940)
- Farnesol inhibits the reaction [the compound results in decreased farnesylation of and affects the localization of HRAS protein] (PMID 12477733)
- farnesyl pyrophosphate inhibits the reaction [the compound inhibits the reaction [Lipopolysaccharides results in increased activity of HRAS protein]] (PMID 18625914)
- farnesyl pyrophosphate inhibits the reaction [the compound inhibits the reaction [Lipopolysaccharides results in increased localization of HRAS protein]] (PMID 18625914)
- geranylgeranyl pyrophosphate inhibits the reaction [the compound inhibits the reaction [Lipopolysaccharides results in increased activity of HRAS protein]] (PMID 18625914)
- MVK gene mutant form promotes the reaction [the compound results in decreased farnesylation of and affects the localization of HRAS protein] (PMID 12477733)
- the compound inhibits the reaction [Lipopolysaccharides results in increased activity of HRAS protein] (PMID 18625914)
- the compound inhibits the reaction [Lipopolysaccharides results in increased localization of HRAS protein] (PMID 18625914)
- the compound inhibits the reaction [Lipopolysaccharides results in increased prenylation of HRAS protein] (PMID 18625914)
- the compound results in decreased prenylation of and results in decreased localization of HRAS protein (PMID 19360310)
- farnesyl pyrophosphate inhibits the reaction [the compound promotes the reaction [IL1B protein results in increased expression of ICAM1 protein]] (PMID 10946302)
- geranylgeranyl pyrophosphate inhibits the reaction [the compound promotes the reaction [IL1B protein results in increased expression of ICAM1 protein]] (PMID 10946302)
- Mevalonic Acid inhibits the reaction [the compound inhibits the reaction [TNF results in increased expression of ICAM1 mRNA]] (PMID 20863785)
- Mevalonic Acid inhibits the reaction [the compound promotes the reaction [IL1B protein results in increased expression of ICAM1 protein]] (PMID 10946302)
- the compound affects the expression of and affects the secretion of ICAM1 protein (PMID 21994025)
- the compound inhibits the reaction [TNF protein results in increased expression of ICAM1 protein] (PMID 17277159)
- the compound inhibits the reaction [TNF results in increased expression of ICAM1] (PMID 12615677)
- the compound inhibits the reaction [TNF results in increased expression of ICAM1 mRNA] (PMID 15234187, 20863785)
- the compound promotes the reaction [IL1B protein results in increased expression of ICAM1 protein] (PMID 10946302)
- Vitamin E inhibits the reaction [the compound results in decreased expression of ICAM1 protein modified form] (PMID 14602771)
- IFNG affects the reaction [the compound results in decreased expression of IL17A mRNA] (PMID 18453621)
- IFNG affects the reaction [the compound results in decreased expression of RORC mRNA] (PMID 18453621)
- IFNG affects the reaction [the compound results in decreased secretion of IL17A protein] (PMID 18453621)
- Mevalonic Acid inhibits the reaction [the compound inhibits the reaction [IFNG results in increased expression of TNFRSF4 mRNA]] (PMID 19589242)
- Mevalonic Acid inhibits the reaction [the compound inhibits the reaction [IFNG results in increased expression of TNFRSF4 protein]] (PMID 19589242)
- Mevalonic Acid inhibits the reaction [the compound inhibits the reaction [IFNG results in increased expression of TNFSF4 mRNA]] (PMID 19589242)
- Mevalonic Acid inhibits the reaction [the compound inhibits the reaction [IFNG results in increased expression of TNFSF4 protein]] (PMID 19589242)
- the compound inhibits the reaction [IFNG results in increased expression of PTGS2] (PMID 19886038)
- the compound inhibits the reaction [IFNG results in increased expression of STAT1 mRNA] (PMID 21268089)
- the compound inhibits the reaction [IFNG results in increased expression of TNFRSF4 mRNA] (PMID 19589242)
- the compound inhibits the reaction [IFNG results in increased expression of TNFRSF4 protein] (PMID 19589242)
- the compound inhibits the reaction [IFNG results in increased expression of TNFSF4 mRNA] (PMID 19589242)
- the compound inhibits the reaction [IFNG results in increased expression of TNFSF4 protein] (PMID 19589242)
- artemisinin inhibits the reaction [the compound results in increased phosphorylation of IKBKB protein] (PMID 18463201)
- parthenolide inhibits the reaction [the compound results in increased phosphorylation of IKBKB protein] (PMID 18463201)
- the compound promotes the reaction [Doxorubicin results in increased phosphorylation of IKBKB protein] (PMID 18463201)
- IL27 affects the reaction [the compound results in decreased expression of IL17A mRNA] (PMID 18453621)
- IL27 affects the reaction [the compound results in decreased secretion of IL17A protein] (PMID 18453621)
- IL4 affects the reaction [the compound results in decreased expression of IL17A mRNA] (PMID 18453621)
- IL4 affects the reaction [the compound results in decreased secretion of IL17A protein] (PMID 18453621)
- Mevalonic Acid inhibits the reaction [the compound results in decreased expression of IL17A mRNA] (PMID 18453621)
- the compound promotes the reaction [Lipopolysaccharides results in increased secretion of IL18 protein] (PMID 27377765)
- geranylgeranyl pyrophosphate inhibits the reaction [the compound inhibits the reaction [[IL1A co-treated with PDGFB] results in increased expression of MMP9 mRNA]] (PMID 15728660)
- geranylgeranyl pyrophosphate inhibits the reaction [the compound inhibits the reaction [[IL1A co-treated with PDGFB] results in increased secretion of MMP9 protein]] (PMID 15728660)
- Mevalonic Acid inhibits the reaction [the compound inhibits the reaction [[IL1A co-treated with PDGFB] results in increased secretion of MMP9 protein]] (PMID 15728660)
- the compound inhibits the reaction [[IL1A co-treated with PDGFB] results in increased expression of MMP9 mRNA] (PMID 15728660)
- the compound inhibits the reaction [[IL1A co-treated with PDGFB] results in increased secretion of MMP9 protein] (PMID 15728660)
- farnesyl pyrophosphate inhibits the reaction [the compound promotes the reaction [IL1B protein results in increased expression of SELE protein]] (PMID 10946302)
- geranylgeranyl pyrophosphate inhibits the reaction [the compound inhibits the reaction [TNF results in increased secretion of IL1B protein]] (PMID 17075836)
- geranylgeranyl pyrophosphate inhibits the reaction [the compound promotes the reaction [IL1B protein results in increased expression of SELE protein]] (PMID 10946302)
- Mevalonic Acid inhibits the reaction [the compound inhibits the reaction [TNF results in increased secretion of IL1B protein]] (PMID 17075836)
- Mevalonic Acid inhibits the reaction [the compound promotes the reaction [IL1B protein results in increased expression of SELE protein]] (PMID 10946302)
- the compound affects the reaction [IL1B protein results in increased activity of MMP2 protein] (PMID 31260663)
- the compound inhibits the reaction [IL1B protein results in increased activity of MMP9 protein] (PMID 31260663)
- the compound inhibits the reaction [IL1B protein results in increased expression of MMP13 mRNA] (PMID 31260663)
- the compound inhibits the reaction [IL1B protein results in increased expression of MMP1 mRNA] (PMID 31260663)
- the compound inhibits the reaction [IL1B protein results in increased expression of MMP2 mRNA] (PMID 31260663)
- the compound inhibits the reaction [IL1B protein results in increased expression of MMP3 mRNA] (PMID 31260663)
- the compound inhibits the reaction [IL1B protein results in increased expression of MMP9 mRNA] (PMID 31260663)
- the compound inhibits the reaction [TNF results in increased localization of IL1B protein] (PMID 17075836)
- the compound inhibits the reaction [TNF results in increased secretion of IL1B protein] (PMID 17075836)
- the compound promotes the reaction [IL1B protein results in increased expression of SELE mRNA] (PMID 10946302)
- the compound promotes the reaction [IL1B protein results in increased expression of SELE protein] (PMID 10946302)
- the compound promotes the reaction [IL1B protein results in increased expression of VCAM1 protein] (PMID 10946302)
- the compound promotes the reaction [Lipopolysaccharides results in increased secretion of IL1B protein] (PMID 27377765)
- IL27 affects the reaction [the compound results in decreased expression of RORC mRNA] (PMID 18453621)
- IL4 affects the reaction [the compound results in decreased expression of RORC mRNA] (PMID 18453621)
- geranylgeranyl pyrophosphate inhibits the reaction [the compound inhibits the reaction [TNF results in increased expression of IL6 mRNA]] (PMID 16511915)
- geranylgeranyl pyrophosphate inhibits the reaction [the compound inhibits the reaction [TNF results in increased secretion of IL6 protein]] (PMID 17075836)
- Mevalonic Acid inhibits the reaction [the compound inhibits the reaction [IL6 results in increased expression of VEGFA mRNA]] (PMID 16424782)
- Mevalonic Acid inhibits the reaction [the compound inhibits the reaction [IL6 results in increased expression of VEGFA protein]] (PMID 16424782)
- Mevalonic Acid inhibits the reaction [the compound inhibits the reaction [TNF results in increased expression of IL6 mRNA]] (PMID 12117737, 16511915)
- Mevalonic Acid inhibits the reaction [the compound inhibits the reaction [TNF results in increased secretion of IL6 protein]] (PMID 17075836)
- Mevalonic Acid inhibits the reaction [the compound results in decreased expression of IL6 mRNA] (PMID 12117737)
- the compound inhibits the reaction [IL6 results in increased expression of VEGFA mRNA] (PMID 16424782)
- the compound inhibits the reaction [IL6 results in increased expression of VEGFA protein] (PMID 16424782)
- the compound inhibits the reaction [TNF results in increased expression of IL6 mRNA] (PMID 12117737, 16511915)
- the compound inhibits the reaction [TNF results in increased localization of IL6 protein] (PMID 17075836)
- the compound inhibits the reaction [TNF results in increased secretion of IL6 protein] (PMID 16511915, 17075836)
- the compound promotes the reaction [Lipopolysaccharides results in increased secretion of IL6 protein] (PMID 16387846)
- the compound results in decreased expression of and results in decreased secretion of IL6 protein (PMID 12117737)
- the compound binds to [ITGAL protein binds to ITGB2 protein] (PMID 15041742)
- the compound inhibits the reaction [TNF results in increased expression of ITGAL] (PMID 12615677)
- the compound inhibits the reaction [TNF results in increased expression of ITGB2] (PMID 12615677)
- pyrazolanthrone inhibits the reaction [the compound results in increased phosphorylation of JUN protein] (PMID 17125918)
- [Hexachlorocyclohexane co-treated with Aldrin co-treated with Dieldrin co-treated with Endrin co-treated with Dichlorodiphenyl Dichloroethylene co-treated with Dichlorodiphenyldichloroethane co-treated with DDT co-treated with the compound] results in increased expression of KIT mRNA (PMID 28263720)
- Mevalonic Acid inhibits the reaction [the compound results in increased expression of KLF2 mRNA] (PMID 20493886)
- LDLR 3' UTR polymorphism affects the susceptibility to the compound (PMID 20413733)
- LDLR mutant form affects the susceptibility to the compound (PMID 10208479, 11181283, 11600564)
- [the compound co-treated with Ezetimibe] results in increased expression of LDLR mRNA (PMID 17980884)
- the compound inhibits the reaction [osteum results in decreased expression of LDLR mRNA] (PMID 33596472)
- LEPR polymorphism affects the susceptibility to the compound (PMID 14625131, 18854995)
- the compound promotes the reaction [[Ethinyl Estradiol co-treated with Desogestrel] results in decreased expression of LHB protein] (PMID 17105841)
- the compound promotes the reaction [ethinyl estradiol-desogestrel combination results in decreased expression of LHB protein] (PMID 17105841)
- [Niacin co-treated with the compound] results in decreased expression of LPA protein (PMID 18471454)
- [Hexachlorocyclohexane co-treated with Aldrin co-treated with Dieldrin co-treated with Endrin co-treated with Dichlorodiphenyl Dichloroethylene co-treated with Dichlorodiphenyldichloroethane co-treated with DDT co-treated with the compound] results in decreased expression of LRRC2 mRNA (PMID 28263720)
- Chloroquine promotes the reaction [[the compound co-treated with Metformin] results in increased expression of MAP1LC3B protein modified form] (PMID 25412314)
- [the compound co-treated with Metformin] results in increased expression of MAP1LC3B protein modified form (PMID 25412314)
- the compound results in decreased activity of [MAP3K7 protein co-treated with TAB1 protein] (PMID 17277159)
- geranylgeranyl pyrophosphate inhibits the reaction [the compound inhibits the reaction [Lipopolysaccharides results in increased phosphorylation of MAPK1 protein]] (PMID 18625914)
- MAPK1 promotes the reaction [the compound results in increased expression of NFE2L2 mRNA] (PMID 30513525)
- MAPK1 promotes the reaction [the compound results in increased expression of NQO1 mRNA] (PMID 30513525)
- the compound inhibits the reaction [Lipopolysaccharides results in increased phosphorylation of MAPK1 protein] (PMID 18625914)
- the compound results in decreased phosphorylation of and results in decreased activity of MAPK1 protein (PMID 21910007)
- [tipifarnib co-treated with the compound] results in decreased phosphorylation of MAPK1 protein (PMID 19383813)
- geranylgeranyl pyrophosphate inhibits the reaction [the compound inhibits the reaction [Lipopolysaccharides results in increased phosphorylation of MAPK3 protein]] (PMID 18625914)
- the compound inhibits the reaction [Lipopolysaccharides results in increased phosphorylation of MAPK3 protein] (PMID 18625914)
- the compound results in decreased phosphorylation of and results in decreased activity of MAPK3 protein (PMID 21910007)
- [tipifarnib co-treated with the compound] results in decreased phosphorylation of MAPK3 protein (PMID 19383813)
- the compound promotes the reaction [Benzo(a)pyrene promotes the reaction [TP53 protein binds to MDM2 protein]] (PMID 15625077)
- [Hexachlorocyclohexane co-treated with Aldrin co-treated with Dieldrin co-treated with Endrin co-treated with Dichlorodiphenyl Dichloroethylene co-treated with Dichlorodiphenyldichloroethane co-treated with DDT co-treated with the compound] results in decreased expression of MERTK mRNA (PMID 28263720)
- geranylgeranyl pyrophosphate inhibits the reaction [the compound inhibits the reaction [Lipopolysaccharides results in increased expression of MMP1]] (PMID 18625914)
- geranylgeranyl pyrophosphate inhibits the reaction [the compound inhibits the reaction [Lipopolysaccharides results in increased secretion of MMP1 protein]] (PMID 18625914)
- geranylgeranyl pyrophosphate inhibits the reaction [the compound results in decreased expression of MMP1 mRNA] (PMID 17303772)
- geranylgeranyl pyrophosphate inhibits the reaction [the compound results in decreased expression of MMP1 protein] (PMID 17303772)
- geranylgeranyl pyrophosphate inhibits the reaction [the compound results in decreased secretion of MMP1 protein] (PMID 17303772)
- Mevalonic Acid inhibits the reaction [the compound inhibits the reaction [Lipopolysaccharides results in increased secretion of MMP1 protein]] (PMID 18625914)
- Mevalonic Acid inhibits the reaction [the compound results in decreased expression of MMP1 mRNA] (PMID 17303772)
- Mevalonic Acid inhibits the reaction [the compound results in decreased expression of MMP1 protein] (PMID 17303772)
- Mevalonic Acid inhibits the reaction [the compound results in decreased secretion of MMP1 protein] (PMID 17303772)
- the compound inhibits the reaction [Lipopolysaccharides results in increased expression of MMP1 mRNA] (PMID 18625914)
- the compound inhibits the reaction [Lipopolysaccharides results in increased secretion of MMP1 protein] (PMID 18625914)
- the compound inhibits the reaction [Lipopolysaccharides results in increased expression of MMP2 protein] (PMID 17038636)
- the compound inhibits the reaction [Lipopolysaccharides results in increased expression of MMP8 mRNA] (PMID 18625914)
- geranylgeranyl pyrophosphate inhibits the reaction [the compound inhibits the reaction [Tetradecanoylphorbol Acetate results in increased expression of MMP9 mRNA]] (PMID 15728660)
- geranylgeranyl pyrophosphate inhibits the reaction [the compound inhibits the reaction [Tetradecanoylphorbol Acetate results in increased secretion of MMP9 protein]] (PMID 15728660)
- Mevalonic Acid inhibits the reaction [the compound inhibits the reaction [Tetradecanoylphorbol Acetate results in increased secretion of MMP9 protein]] (PMID 15728660)
- the compound inhibits the reaction [Lipopolysaccharides results in increased expression of MMP9 mRNA] (PMID 18625914)
- the compound inhibits the reaction [Lipopolysaccharides results in increased expression of MMP9 protein] (PMID 17038636)
- the compound inhibits the reaction [Tetradecanoylphorbol Acetate results in increased expression of MMP9 mRNA] (PMID 15728660)
- the compound inhibits the reaction [Tetradecanoylphorbol Acetate results in increased secretion of MMP9 protein] (PMID 15728660)
- the compound inhibits the reaction [TNF protein results in increased expression of MMP9 protein] (PMID 17277159)
- the compound inhibits the reaction [TNF results in increased secretion of MMP9 protein] (PMID 15537504, 17560598)
- the compound promotes the reaction [TNF results in increased expression of MMP9 mRNA] (PMID 17560598)
- the compound inhibits the reaction [Lipopolysaccharides results in increased expression of MPO protein] (PMID 17038636)
- MRPS31 SNP results in decreased susceptibility to the compound (PMID 21483694)
- Homocysteine inhibits the reaction [the compound results in increased expression of MTHFR protein modified form] (PMID 18540024)
- the compound promotes the reaction [Homocysteine results in increased expression of MTHFR protein] (PMID 18540024)
- Mevalonic Acid inhibits the reaction [the compound inhibits the reaction [Acrolein results in increased expression of MUC5AC protein]] (PMID 20359552)
- the compound inhibits the reaction [Acrolein results in increased expression of MUC5AC protein] (PMID 20359552)
- MVK gene mutant form promotes the reaction [the compound results in decreased geranoylation of and affects the localization of RHOA protein] (PMID 12477733)
- the compound results in increased expression of and affects the localization of NFE2L2 protein (PMID 30513525)
- artemisinin inhibits the reaction [the compound results in increased localization of and results in increased activity of NFKB1 protein] (PMID 18463201)
- artemisinin inhibits the reaction [the compound results in increased localization of NFKB1 protein] (PMID 18463201)
- Mevalonic Acid inhibits the reaction [the compound inhibits the reaction [TNF protein results in increased activity of [NFKB1 protein binds to RELA protein]]] (PMID 17277159)
- parthenolide inhibits the reaction [the compound results in increased localization of and results in increased activity of NFKB1 protein] (PMID 18463201)
- parthenolide inhibits the reaction [the compound results in increased localization of NFKB1 protein] (PMID 18463201)
- RHOA protein affects the reaction [the compound results in increased localization of and results in increased activity of NFKB1 protein] (PMID 18463201)
- the compound inhibits the reaction [TNF protein results in increased activity of [NFKB1 protein binds to RELA protein]] (PMID 17277159)
- the compound promotes the reaction [Doxorubicin results in increased localization of and results in increased activity of NFKB1 protein] (PMID 18463201)
- the compound promotes the reaction [Doxorubicin results in increased localization of NFKB1 protein] (PMID 18463201)
- the compound results in increased localization of and results in increased activity of NFKB1 protein (PMID 18463201)
- artemisinin inhibits the reaction [the compound results in increased phosphorylation of NFKBIA protein] (PMID 18463201)
- geranylgeranyl pyrophosphate inhibits the reaction [the compound inhibits the reaction [TNF results in increased degradation of NFKBIA protein]] (PMID 17075836)
- Mevalonic Acid inhibits the reaction [the compound inhibits the reaction [TNF results in increased degradation of NFKBIA protein]] (PMID 17075836)

Compound: Simvastatin (MeSH D019821)
